Protein: HIF1A (hypoxia inducible factor 1 subunit alpha)
Organism: Homo sapiens
Source: PhosphoSitePlus regulatory sites
Protein type: Autophagy; DNA-binding; Transcription factor
UniProt: Q16665

Modified sites with a known effect (36):
- K10 acetylation: GAGGANDkKKISSER | function: protein degradation | process: transcription, inhibited | PMID 21917920; 28319066
- K11 acetylation: AGGANDKkKISSERR | function: protein degradation | process: transcription, inhibited | PMID 21917920; 28319066
- K12 acetylation: GGANDKKkISSERRK | function: protein degradation | process: transcription, inhibited | PMID 21917920; 28319066
- K19 acetylation: KISSERRkEKSRDAA | function: protein degradation | process: transcription, inhibited | PMID 21917920; 28319066
- K21 acetylation: SSERRKEkSRDAARS | function: protein degradation | process: transcription, inhibited | PMID 21917920; 28319066
- S31 phosphorylation: DAARSRRsKESEVFY | function: molecular association, regulation; activity, inhibited | process: transcription, inhibited | other binding: DNA (disrupted) | PMID 34285132
- K32 methylation: AARSRRSkESEVFYE | function: intracellular localization | process: transcription, inhibited | note: Set7 upregulates HIF-1a target protein expression | PMID 35859119
- T63 phosphorylation: KASVMRLtISYLRVR | function: protein stabilization | process: transcription, induced | PMID 27245613; 27245614
- S247 phosphorylation: KTFLSRHsLDMKFSY | function: molecular association, regulation; activity, inhibited | process: cell cycle regulation; carcinogenesis, altered; transcription, inhibited | protein binding: ARNT (disrupted) | PMID 20699359
- R258 dimethylation: KFSYCDErITELMGY | process: carcinogenesis, induced | note: RMT3-mediated tumor angiogenesis | PMID 34753906
- K362 ubiquitylation: QQTECVLkPVESSDM | function: activity, induced; protein stabilization | process: carcinogenesis, induced; cell motility, induced; cell growth, induced; transcription, induced; autophagy, inhibited | PMID 38272870
- K389 acetylation: DTSSLFDkLKKEPDA | function: molecular association, regulation | other binding: DNA (induced) | PMID 18574470
- K391 sumoylation: SSLFDKLkKEPDALT | function: protein stabilization; intracellular localization | process: cell motility, induced; cell growth, induced; transcription, induced; transcription, inhibited | note: increased nuclear expression of HIF1A, increasing prolifieration, migration and invasion | PMID 15465032; 19680224; 38456491
- K391 methylation: SSLFDKLkKEPDALT | function: protein degradation; molecular association, regulation; acetylation; ubiquitination | process: carcinogenesis, inhibited; transcription, inhibited | protein binding: VHL (induced) | note: HIF1A methylation and acetylation increased ubiquitination; inhibits VEGF-induced tumor angiogenesis, induces HIF1A hydroxylation | PMID 28534506
- S451 phosphorylation: QNINLAMsPLPTAET | function: protein stabilization; molecular association, regulation; ubiquitination | process: carcinogenesis, induced; cell motility, induced; cell growth, induced; transcription, induced | protein binding: EGLN1 (disrupted); VHL (disrupted); PIN1 (induced) | note: inhibits ubiquitination | PMID 33550096
- T455 phosphorylation: LAMSPLPtAETPKPL | function: protein stabilization; molecular association, regulation; ubiquitination | process: carcinogenesis, induced; cell growth, induced; transcription, induced | protein binding: EGLN1 (disrupted) | note: inhibits ubiquitination | PMID 34211090
- K477 sumoylation: LNQEVALkLEPNPES | function: protein stabilization; intracellular localization | process: cell motility, induced; cell growth, induced; transcription, induced; transcription, inhibited | note: increased nuclear expression of HIF1A, increasing prolifieration, migration and invasion | PMID 15465032; 19680224; 38456491
- K477 ubiquitylation: LNQEVALkLEPNPES | function: protein degradation | process: carcinogenesis, inhibited; cell motility, inhibited; transcription, inhibited | PMID 29180628
- K532 acetylation: SDMVNEFkLELVEKL | function: protein degradation; molecular association, regulation; ubiquitination | process: carcinogenesis, inhibited; cell motility, inhibited; transcription, inhibited | protein binding: VHL (induced) | other binding: DNA (induced) | PMID 12464182; 14695184; 18574470; 20194889; 28534506
- K532 ubiquitylation: SDMVNEFkLELVEKL | function: protein degradation | process: transcription, inhibited | PMID 10944113; 16862177
- K538 ubiquitylation: FKLELVEkLFAEDTE | function: protein degradation | PMID 16862177
- K547 ubiquitylation: FAEDTEAkNPFSTQD | function: protein degradation | PMID 16862177
- S551 phosphorylation: TEAKNPFsTQDTDLD | domain HIF-1 | function: protein degradation | process: cell growth, inhibited; cell motility, inhibited; signaling pathway regulation | note: PI3K pathway and AKT are strongly activated by IRIS | PMID 30254159
- T555 phosphorylation: NPFSTQDtDLDLEML | domain HIF-1 | function: protein degradation | process: cell growth, inhibited; cell motility, inhibited; signaling pathway regulation | note: PI3K pathway and AKT are strongly activated by IRIS | PMID 30254159
- S576 phosphorylation: DDDFQLRsFDQLSPL | domain HIF-1 | function: protein degradation | PMID 20889502
- S589 phosphorylation: PLESSSAsPESASPQ | function: protein degradation | process: cell growth, inhibited; cell motility, inhibited; signaling pathway regulation | note: PI3K pathway and AKT are strongly activated by IRIS | PMID 30254159
- S641 phosphorylation: DIKILIAsPSPTHIH | function: activity, induced; protein stabilization; molecular association, regulation; intracellular localization | process: apoptosis, inhibited; transcription, induced; transcription, altered | protein binding: HSPA9B (disrupted); PIN1 (induced); Exportin-1 (disrupted) | PMID 16954218; 18687685; 26784107; 36825991
- S643 phosphorylation: KILIASPsPTHIHKE | function: activity, induced; protein stabilization; molecular association, regulation; intracellular localization | process: apoptosis, inhibited; transcription, induced; transcription, altered | protein binding: HSPA9B (disrupted); PIN1 (induced); Exportin-1 (disrupted) | PMID 16954218; 18687685; 26784107; 36825991
- S657 phosphorylation: ETTSATSsPYRDTQS | function: protein degradation | PMID 20889502
- S668 phosphorylation: DTQSRTAsPNRAGKG | function: protein stabilization | process: cell motility, induced; cell growth, induced | note: enhances invasion, angiogenesis, and tumor growth | PMID 24189531
- K674 acetylation: ASPNRAGkGVIEQTE | function: molecular association, regulation | process: carcinogenesis, induced; transcription, induced | protein binding: p300 (induced) | PMID 20620956; 29416751
- S687 phosphorylation: TEKSHPRsPNVLSVA | function: protein stabilization | PMID 27027353
- S692 phosphorylation: PRSPNVLsVALSQRT | function: protein stabilization | process: transcription, induced | PMID 27245613; 27245614
- S696 phosphorylation: NVLSVALsQRTTVPE | function: protein stabilization | process: transcription, altered | note: required for the hypoxic regulation of the mTOR pathway | PMID 21095582
- K709 acetylation: PEEELNPkILALQNA | function: activity, induced; protein degradation; molecular association, regulation; protein stabilization; ubiquitination | process: carcinogenesis, induced; cell growth, induced; transcription, induced | protein binding: EGLN1 (disrupted); VHL (induced) | note: in hypoxia; inhibits ubiquitination; regulates expression of hypoxic response target genes, inhibits HIF1A hydroxylation | PMID 22908229; 24681946; 37777750
- T796 phosphorylation: ESGLPQLtSYDCEVN | domain HIF-1a_CTAD | process: transcription, induced | PMID 11983697
